MNXR118701: reaction in the MetaNetX namespace

Reaction: 2-Oxo-4-phenylbutyric acid (MNXM101665) + CO2 (MNXM13) = 2-benzyl-3-oxobutanedioate (MNXM147721) + 2 H(+) (MNXM1)
Mass and charge balanced.
Compounds:
- 2-Oxo-4-phenylbutyric acid (MNXM101665; chebi:181422), C10H10O3, charge 0, SMILES O=C(O)C(=O)CCC1=CC=CC=C1
- CO2 (MNXM13; chebi:16526), CO2, charge 0, SMILES O=C=O
- 2-benzyl-3-oxobutanedioate (MNXM147721; metacycM:CPD-15325), C11H8O5, charge -2, SMILES O=C([O-])C(=O)C(CC1=CC=CC=C1)C(=O)[O-]
- H(+) (MNXM1; mnx:PROTON), H, charge 1, SMILES [H+]

The same reaction in each source database:
- MetaCyc RXN-14465: 2-benzyl-3-oxobutanedioate + H+ => 2-oxo-4-phenylbutanoate + CO2
- ModelSEED rxn42796: H+ + 2-benzyl-3-oxobutanedioate = CO2 + 2-Oxo-4-phenylbutyric acid
